unm_tv42b (ZFIN:ZDB-GENE-070117-486)
Organism: Danio rerio
Type: Gene Ontology causal activity model

Annotated activities:
- ZDB-GENE-070117-486 acts causally upstream of or within cartilage development [mutant phenotype: PMID 9007254]